MNXR155676: D asparagine transport via ABC system periplasm

Reaction: D Asparagine [side 1] + H(+) [side 1] + ADP [side 1] + phosphate [side 1] = D Asparagine [side 2] + ATP [side 1] + H2O [side 1]
Mass and charge balanced. Transport between compartments.
Compounds:
- D Asparagine (MNXM1092583; biggM:asn__D)
- H(+) (MNXM1; mnx:PROTON), H, charge 1, SMILES [H+]
- ADP (MNXM40333; chebi:456216), C10H12N5O10P2, charge -3, SMILES NC1=NC=NC2=C1N=CN2[C@@H]1O[C@H](COP(=O)([O-])OP(=O)([O-])[O-])[C@@H](O)[C@H]1O
- phosphate (MNXM9; chebi:43474), HO4P, charge -2, SMILES [H]OP(=O)([O-])[O-]
- ATP (MNXM3; chebi:30616), C10H12N5O13P3, charge -4, SMILES NC1=NC=NC2=C1N=CN2[C@@H]1O[C@H](COP(=O)([O-])OP(=O)([O-])OP(=O)([O-])[O-])[C@@H](O)[C@H]1O
- H2O (WATER; mnx:WATER), H2O, charge 0, SMILES [H]O[H]

The same reaction in each source database:
- BiGG DASNabcpp (D asparagine transport via ABC system periplasm): ADP C10H12N5O10P2 [cytosol] + H+ [cytosol] + Phosphate [cytosol] + D Asparagine [cytosol] = ATP C10H12N5O13P3 [cytosol] + H2O H2O [cytosol] + D Asparagine [periplasm]
